Relations of Homo sapiens PPBP in Comparative Toxicogenomics Database, through Pathway Commons
Pathway Commons computed the links between genes from records about chemicals. Many just mean that two genes share a chemical or a treatment in the cited papers.

PPBP has its state changed by ABCG2 [PMID 23896426, 37660740]; ATOX1 [PMID 23896426, 32278528]; ATP7A [PMID 11350187, 14985339, 15467011, 15923132, 21336677, 23345593 and 5 more]; ATP7B [PMID 16549536, 23896426, 24368744, 24522273, 32278528]; CLDN3 [PMID 23053666, 23896426]; CLDN4 [PMID 23053666, 23896426]; ESR1 [PMID 23896426, 31689473]; GCLC [PMID 18556457, 23896426, 26138014]; MT1A [PMID 22995156, 23896426]; MT2A [PMID 20303360, 21328412, 23896426]; MTHFR [PMID 23896426, 24583748]; SCO1 [PMID 21563821, 23896426]; SCO2 [PMID 21563821, 23345593, 23896426]; SELENBP1 [PMID 23720494, 23896426]; SLC11A2 [PMID 12388109, 22562489, 23896426, 28904291]; SLC31A1 [PMID 23896426, 25594011, 32278528]; SLC31A2 [PMID 23896426, 24522273]; SLC39A14 [PMID 23896426, 28904291]; SLC39A8 [PMID 18556457, 22345571, 23896426, 26102734, 26138014, 34822840]; SLC47A1 [PMID 23896426, 27871888]; SLC47A2 [PMID 23896426, 27871888]; SLC8A1 [PMID 10329968, 23896426]; SMIM1 [PMID 23720494, 23896426]; SP1 [PMID 18556457, 26138014]; TNF [PMID 22345571, 23896426].
PPBP has its state changed by TRPM7 [PMID 23896426, 32080757]; TRPV5 [PMID 23896426, 23968883]; TRPV6 [PMID 21146870, 23896426, 23968883].
PPBP is affected by (1->3)-beta-D-glucan [PMID 15316029]; 2,2',4,4'-Tetrabromodiphenyl ether [PMID 23146750]; ADP [PMID 19428933]; Arsenic [PMID 28242323]; Arsenic Trioxide [PMID 19128835]; CGP 52608 [PMID 28238834]; Copper; Delta(9)-tetrahydrocannabinol [PMID 26504004]; N-acetyl-L-cysteine [PMID 26138014]; Thrombin [PMID 15316029]; Verapamil [PMID 2962587]; acetylsalicylic acid [PMID 17303692]; amlodipine [PMID 15513305]; atrazine [PMID 22378314]; benzene [PMID 16286641]; benzo[a]pyrene [PMID 27901495]; butanal [PMID 26079696]; cadmium atom; cadmium dichloride [PMID 26138014, 26472689]; chloropicrin [PMID 26352163, 28476498]; cinnamaldehyde [PMID 23624239]; cocaine [PMID 10814631]; entinostat [PMID 27188386]; eugenol [PMID 23624239]; heparin [PMID 2437338].
PPBP is affected by lipopolysaccharide [PMID 15316029, 15788441, 28070326]; medroxyprogesterone acetate [PMID 20843944]; nickel atom [PMID 23624239]; nortriptyline [PMID 10770450]; ozone [PMID 31476115, 31626304]; paroxetine [PMID 10770450]; phorbol 13-acetate 12-myristate [PMID 15316029]; poly(styrene) [PMID 19428933]; sertraline [PMID 12912814]; sodium arsenite [PMID 29301061]; valproic acid [PMID 29154799]; zoledronic acid [PMID 24714768].
PPBP is in a complex with RORA.